Curated chemical-gene interactions, Comparative Toxicogenomics Database
Organism: Danio rerio

The compound results in decreased activity of protein:
- ache (PMID 12878415)

Compound: Parathion (MeSH D010278)
